OptFlux repository model AraGEM: Aspartate transporter
Organism: Arabidopsis thaliana
1 reaction.

1. TCM5
   L-Aspartate_c [cytosol] <-> L-Aspartate_m [mitochondrion]